Cysteine and methionine metabolism (KEGG pathway; reactions matched in BKMS-react) (part 1 of 2)

1. L-homoserine + NADP+ = L-aspartate 4-semialdehyde + NADPH + H+
   enzyme: homoserine dehydrogenase (EC 1.1.1.3) [Saccharomyces cerevisiae S288C HOM6; Escherichia coli K-12 thrA, metL; Arabidopsis thaliana AKHSDH1, AKHSDH2; Bacillus subtilis subsp. subtilis str. 168 hom]
   note: NAD+ (see R01773); natural substrates
   ids: KEGG R01775; MetaCyc HOMOSERDEHYDROG-RXN; SABIO-RK 1868; BRENDA BR26051
2. L-homoserine + NAD+ = L-aspartate 4-semialdehyde + NADH + H+
   enzyme: homoserine dehydrogenase (EC 1.1.1.3) [Saccharomyces cerevisiae S288C HOM6; Escherichia coli K-12 thrA, metL; Arabidopsis thaliana AKHSDH1, AKHSDH2; Bacillus subtilis subsp. subtilis str. 168 hom]
   note: NADP+ (see R01775); natural substrates
   ids: KEGG R01773; MetaCyc HOMOSERDEHYDROG-RXN_WOP; BRENDA BR26051_WOP
3. acetyl-CoA + L-homoserine = CoA + O-acetyl-L-homoserine
   enzyme: homoserine O-acetyltransferase (EC 2.3.1.31) [Saccharomyces cerevisiae S288C MET2; Bacillus subtilis subsp. subtilis str. 168 metAA]
   note: natural substrates
   ids: KEGG R01776; MetaCyc HOMOSERINE-O-ACETYLTRANSFERASE-RXN; SABIO-RK 1869; BRENDA BR44031
4. succinyl-CoA + L-homoserine = CoA + O-succinyl-L-homoserine
   enzyme: homoserine O-succinyltransferase (EC 2.3.1.46) [Escherichia coli K-12 metAS]
   note: natural substrates
   ids: KEGG R01777; MetaCyc HOMSUCTRAN-RXN; SABIO-RK 1870; BRENDA BR44047
5. 3-phospho-D-glycerate + NAD+ = 3-phosphooxypyruvate + NADH + H+
   enzyme: phosphoglycerate dehydrogenase (EC 1.1.1.95) [Homo sapiens PHGDH; Mus musculus Phgdh; Saccharomyces cerevisiae S288C SER33, SER3; Escherichia coli K-12 serA; Arabidopsis thaliana PGDH1, PGDH2, PGDH3; Bacillus subtilis subsp. subtilis str. 168 serA]
   note: natural substrates
   ids: KEGG R01513; MetaCyc PGLYCDEHYDROG-RXN; SABIO-RK 1684,8970; BRENDA BR29351,BS188712
6. N-formyl-L-methionine + H2O = formate + L-methionine
   enzyme: N-acyl-aliphatic-L-amino acid amidohydrolase (EC 3.5.1.14) [Homo sapiens ACY1, PM20D1; Mus musculus Acy1, Pm20d1]; acetylornithine deacetylase (EC 3.5.1.16) [Escherichia coli K-12 argE; Arabidopsis thaliana At4g17830]; formylmethionine deformylase (EC 3.5.1.31); N-carbamoyl-L-amino-acid hydrolase (EC 3.5.1.87); peptide deformylase (EC 3.5.1.88) [Homo sapiens PDF; Mus musculus Pdf; Escherichia coli K-12 def; Arabidopsis thaliana PDF1A, PDF1B; Bacillus subtilis subsp. subtilis str. 168 defA, defB]
   note: natural substrates
   ids: KEGG R00653; MetaCyc FORMYLMETHIONINE-DEFORMYLASE-RXN; SABIO-RK 329; BRENDA BR36959
7. 2 glutathione + cystine = glutathione disulfide + 2 cysteine
   enzyme: cystine reductase (EC 1.8.1.6); glutathione-cystine transhydrogenase (EC 1.8.4.4); adenylyl-sulfate reductase (glutathione) (EC 1.8.4.9) [Arabidopsis thaliana APR1, APR2, APR3]
   note: natural substrates
   ids: KEGG R01109,R01113; MetaCyc 1.8.4.4-RXN; BRENDA BR37026
8. betaine + L-homocysteine = dimethylglycine + L-methionine
   enzyme: betaine-homocysteine S-methyltransferase (EC 2.1.1.5) [Homo sapiens BHMT; Mus musculus Bhmt]
   note: natural substrates
   ids: KEGG R02821; MetaCyc 2.1.1.5-RXN; SABIO-RK 2687; BRENDA BR40558
9. 5-methyltetrahydropteroyltri-L-glutamate + L-homocysteine = tetrahydropteroyltri-L-glutamate + L-methionine
   enzyme: methionine synthase (EC 2.1.1.13) [Homo sapiens MTR; Mus musculus Mtr; Escherichia coli K-12 metH]; 5-methyltetrahydropteroyltriglutamate-homocysteine S-methyltransferase (EC 2.1.1.14) [Saccharomyces cerevisiae S288C MET6; Escherichia coli K-12 metE; Arabidopsis thaliana MS1, MS2, MS3; Bacillus subtilis subsp. subtilis str. 168 metE]
   note: natural substrates
   ids: KEGG R04405; MetaCyc HOMOCYSMET-RXN; BRENDA BR40568
10. L-serine + L-homocysteine = L-cystathionine + H2O
   enzyme: cystathionine beta-synthase (EC 4.2.1.22) [Homo sapiens CBS; Mus musculus Cbs; Saccharomyces cerevisiae S288C CYS4]; cysteine synthase (EC 2.5.1.47) [Saccharomyces cerevisiae S288C MET17, MCY1, HSU1; Escherichia coli K-12 cysK, cysM; Arabidopsis thaliana DES1, CYSC1, CYSD1, CYSD2, OASA1, OASC, OASB; Bacillus subtilis subsp. subtilis str. 168 cysK, ytkP]
   note: multi-step reaction (hydro-lyase, L-homocysteine-lyase); natural substrates, multi-step reaction
   ids: KEGG R01289,R01290; MetaCyc CYSTATHIONINE-BETA-SYNTHASE-RXN; SABIO-RK 1504,1505; BRENDA BR406
11. acetyl-CoA + L-serine = CoA + O-acetyl-L-serine
   enzyme: serine O-acetyltransferase (EC 2.3.1.30) [Escherichia coli K-12 cysE; Arabidopsis thaliana SAT1, SAT2, SAT3, SAT4, SAT5; Bacillus subtilis subsp. subtilis str. 168 cysE]
   note: natural substrates
   ids: KEGG R00586; MetaCyc SERINE-O-ACETTRAN-RXN; SABIO-RK 986; BRENDA BR44030
12. L-serine = 2-aminoprop-2-enoate + H2O
   enzyme: L-serine ammonia-lyase (EC 4.3.1.17) [Homo sapiens SDS, SDSL, SRR; Mus musculus Sds, Sdsl, Srr; Saccharomyces cerevisiae S288C CHA1, SDL1, YIL168W; Escherichia coli K-12 sdaA, sdaB, tdcB, tdcG; Arabidopsis thaliana SR; Bacillus subtilis subsp. subtilis str. 168 sdaAA, sdaAB]; no enzyme assigned
   note: a part of multi-step reaction   ec 4.3.1.17 (see R00220, R00590+R08698)   unclear reaction (see R00590+R08699); natural substrates
   ids: KEGG R00590; MetaCyc RXN-15125; BRENDA BR50833
13. O4-succinyl-L-homoserine + L-cysteine = L-cystathionine + succinate
   enzyme: cystathionine gamma-synthase (EC 2.5.1.48) [Saccharomyces cerevisiae S288C STR2, YML082W; Escherichia coli K-12 metB]
   note: natural substrates
   ids: KEGG R02508,R03260; MetaCyc O-SUCCHOMOSERLYASE-RXN; SABIO-RK 3081; BRENDA BR47465
14. 1-aminocyclopropane-1-carboxylate + ascorbate + O2 = ethene + cyanide + dehydroascorbate + CO2 + 2 H2O
   enzyme: aminocyclopropanecarboxylate oxidase (EC 1.14.17.4) [Arabidopsis thaliana ACO1, ACO2, At1g12010, ACO4, At1g77330]
   note: natural substrates
   ids: KEGG R07214; MetaCyc ETHYL-RXN; SABIO-RK 7762; BRENDA BR47609
15. S-adenosyl 3-(methylsulfanyl)propylamine + putrescine = S-methyl-5'-thioadenosine + spermidine
   enzyme: N1-aminopropylagmatine synthase (EC 2.5.1.104); spermidine synthase (EC 2.5.1.16) [Homo sapiens SRM; Mus musculus Srm; Saccharomyces cerevisiae S288C SPE3; Escherichia coli K-12 speE; Arabidopsis thaliana SPDSYN1, SPDSYN2; Bacillus subtilis subsp. subtilis str. 168 speE]; sym-norspermidine synthase (EC 2.5.1.23)
   note: natural substrates
   ids: KEGG R01920; MetaCyc SPERMIDINESYN-RXN; SABIO-RK 1974; BRENDA BR47664
16. L-cysteine + 2-oxoglutarate = mercaptopyruvate + L-glutamate
   enzyme: aspartate transaminase (EC 2.6.1.1) [Homo sapiens GOT1L1, GOT1, GOT2; Mus musculus Got1l1, Got1, Got2; Saccharomyces cerevisiae S288C AAT2, AAT1; Escherichia coli K-12 aspC; Arabidopsis thaliana ASP1, ASP2, ASP3, ASP4, ASP5, PAT; Bacillus subtilis subsp. subtilis str. 168 aspB, yhdR]; cysteine transaminase (EC 2.6.1.3) [Homo sapiens GOT1, CISD1; Mus musculus Got1, Cisd1]; tyrosine transaminase (EC 2.6.1.5) [Homo sapiens TAT; Mus musculus Tat; Arabidopsis thaliana ISS1, TAT]; aromatic-amino-acid transaminase (EC 2.6.1.57) [Saccharomyces cerevisiae S288C ARO8, ARO9; Escherichia coli K-12 tyrB]
   note: natural substrates
   ids: KEGG R00895,R00896; MetaCyc CYSTEINE-AMINOTRANSFERASE-RXN; BRENDA BR47681
17. O-phospho-L-serine + 2-oxoglutarate = 3-phosphooxypyruvate + L-glutamate
   enzyme: phosphoserine transaminase (EC 2.6.1.52) [Homo sapiens PSAT1; Mus musculus Psat1; Saccharomyces cerevisiae S288C SER1; Escherichia coli K-12 serC; Arabidopsis thaliana PSAT1, PSAT2; Bacillus subtilis subsp. subtilis str. 168 serC]
   note: natural substrates
   ids: KEGG R04173; MetaCyc PSERTRANSAM-RXN; SABIO-RK 3893; BRENDA BR47699
18. L-methionine + 2-oxoglutarate = 4-methylsulfanyl-2-oxobutanoate + glutamate
   enzyme: aspartate transaminase (EC 2.6.1.1) [Homo sapiens GOT1L1, GOT1, GOT2; Mus musculus Got1l1, Got1, Got2; Saccharomyces cerevisiae S288C AAT2, AAT1; Escherichia coli K-12 aspC; Arabidopsis thaliana ASP1, ASP2, ASP3, ASP4, ASP5, PAT; Bacillus subtilis subsp. subtilis str. 168 aspB, yhdR]; alanine transaminase (EC 2.6.1.2) [Homo sapiens GPT, GPT2; Mus musculus Gpt, Gpt2; Saccharomyces cerevisiae S288C ALT1; Escherichia coli K-12 alaA, alaC; Arabidopsis thaliana ALAAT1, ALAAT2, GGAT1, GGAT2]; branched-chain-amino-acid transaminase (EC 2.6.1.42) [Homo sapiens BCAT1, BCAT2; Mus musculus Bcat1, Bcat2; Saccharomyces cerevisiae S288C BAT1, BAT2; Escherichia coli K-12 ilvE; Arabidopsis thaliana BCAT1, BCAT2, BCAT3, BCAT5, BCAT6; Bacillus subtilis subsp. subtilis str. 168 ilvE, ilvK]; tyrosine transaminase (EC 2.6.1.5) [Homo sapiens TAT; Mus musculus Tat; Arabidopsis thaliana ISS1, TAT]; aromatic-amino-acid transaminase (EC 2.6.1.57) [Saccharomyces cerevisiae S288C ARO8, ARO9; Escherichia coli K-12 tyrB]; leucine transaminase (EC 2.6.1.6); kynurenine-oxoglutarate transaminase (EC 2.6.1.7) [Homo sapiens AADAT, GOT2, KYAT1, KYAT3; Mus musculus Aadat, Got2, Kyat1, Kyat3; Saccharomyces cerevisiae S288C ARO9, BNA3]; methionine-glyoxylate transaminase (EC 2.6.1.73) [Homo sapiens AADAT; Mus musculus Aadat]; methionine transaminase (EC 2.6.1.88) [Escherichia coli K-12 ybdL; Arabidopsis thaliana BCAT3, BCAT4, ISS1]; 2-aminobutyrate-2-oxoglutarate transaminase (EC 2.6.1.B23)
   note: natural substrates
   ids: KEGG R07396; MetaCyc RXN-14147; SABIO-RK 8465; BRENDA BS353528
19. L-cysteine sulfinic acid + 2-oxoglutarate = 2-oxo-3-sulfinopropionic acid + L-glutamate
   enzyme:  (EC 2.6.1); aspartate transaminase (EC 2.6.1.1) [Homo sapiens GOT1L1, GOT1, GOT2; Mus musculus Got1l1, Got1, Got2; Saccharomyces cerevisiae S288C AAT2, AAT1; Escherichia coli K-12 aspC; Arabidopsis thaliana ASP1, ASP2, ASP3, ASP4, ASP5, PAT; Bacillus subtilis subsp. subtilis str. 168 aspB, yhdR]; cysteine transaminase (EC 2.6.1.3) [Homo sapiens GOT1, CISD1; Mus musculus Got1, Cisd1]; cysteine-conjugate transaminase (EC 2.6.1.75)
   note: natural substrates
   ids: KEGG R02619; MetaCyc 3-SULFINOALANINE-AMINOTRANSFERASE-RXN; SABIO-RK 2523; BRENDA BS356302
20. L-cysteate + 2-oxoglutarate = 3-sulfopyruvate + L-glutamate
   enzyme: aspartate transaminase (EC 2.6.1.1) [Homo sapiens GOT1L1, GOT1, GOT2; Mus musculus Got1l1, Got1, Got2; Saccharomyces cerevisiae S288C AAT2, AAT1; Escherichia coli K-12 aspC; Arabidopsis thaliana ASP1, ASP2, ASP3, ASP4, ASP5, PAT; Bacillus subtilis subsp. subtilis str. 168 aspB, yhdR]
   note: Evidence suggests that in mammals mitochondrial aspartate aminotransferase (EC 2.6.1.1) catalyzes this reaction in the degradation of |FRAME: PHE| |CITS: [4623131] [16640556] [17442055]|.  Some bacteria that degrade |FRAME: CPD-11799| possess a cysteate aminotransferase, which is presumed to be identical to EC 2.6.1.1 |CITS: [19581363]|.; natural substrates
   ids: KEGG R02433; MetaCyc RXN-11737; BRENDA BS423733
21. O-phospho-L-serine + hydrogen sulfide = L-cysteine + phosphate
   enzyme: cysteine synthase (EC 2.5.1.47) [Saccharomyces cerevisiae S288C MET17, MCY1, HSU1; Escherichia coli K-12 cysK, cysM; Arabidopsis thaliana DES1, CYSC1, CYSD1, CYSD2, OASA1, OASC, OASB; Bacillus subtilis subsp. subtilis str. 168 cysK, ytkP]; O-phosphoserine sulfhydrylase (EC 2.5.1.65)
   note: natural substrates
   ids: KEGG R07274; MetaCyc 2.5.1.65-RXN; SABIO-RK 7293; BRENDA BR48518
22. ATP + L-aspartate = ADP + 4-phospho-L-aspartate
   enzyme: aspartate kinase (EC 2.7.2.4) [Saccharomyces cerevisiae S288C HOM3; Escherichia coli K-12 thrA, metL, lysC; Arabidopsis thaliana AK1, AK2, AK3, AKHSDH1, AKHSDH2; Bacillus subtilis subsp. subtilis str. 168 dapG, lysC, yclM]
   note: natural substrates
   ids: KEGG R00480; MetaCyc ASPARTATEKIN-RXN; SABIO-RK 912; BRENDA BR47827
23. 3-mercaptopyruvate + reduced thioredoxin = pyruvate + hydrogen sulfide + oxidized thioredoxin
   enzyme: 3-mercaptopyruvate sulfurtransferase (EC 2.8.1.2) [Homo sapiens MPST; Mus musculus Mpst; Saccharomyces cerevisiae S288C TUM1; Escherichia coli K-12 sseA; Arabidopsis thaliana STR1, STR2]
   note: two-step reaction (see R12689+R12690); natural substrates, generic
   ids: KEGG R03105; MetaCyc MERCAPYSTRANS-RXN; BRENDA BR48100
24. (2R)-3-sulfolactate = pyruvate + hydrogensulfite
   enzyme: (2R)-sulfolactate sulfo-lyase (EC 4.4.1.24)
   note: natural substrates
   ids: KEGG R07633; MetaCyc RXN-11691; BRENDA BR48704
25. (2R)-3-sulfolactate + NADP+ = 3-sulfopyruvate + NADPH + H+
   enzyme:   (2R)-3-sulfolactate dehydrogenase (NADP+) (EC 1.1.1.338); L-2-hydroxycarboxylate dehydrogenase [NAD(P)+] (EC 1.1.1.375)
   note: natural substrates
   ids: KEGG R07137; MetaCyc RXN-11690,RXN-15670; BRENDA BR50231
26. (2R)-3-sulfolactate + NAD+ = 3-sulfopyruvate + NADH + H+
   enzyme: L-2-hydroxycarboxylate dehydrogenase (NAD+) (EC 1.1.1.337); malate dehydrogenase (EC 1.1.1.37) [Homo sapiens MDH1, MDH2, PHGDH; Mus musculus Mdh1, Mdh2; Saccharomyces cerevisiae S288C MDH2, MDH1, MDH3; Escherichia coli K-12 mdh; Arabidopsis thaliana MDH1, MDH2, MDH3, At1g53240, At3g15020, At3g47520, PMDH1, PMDH2; Bacillus subtilis subsp. subtilis str. 168 mdh]; L-2-hydroxycarboxylate dehydrogenase [NAD(P)+] (EC 1.1.1.375)
   note: natural substrates
   ids: KEGG R07136; MetaCyc R230-RXN,RXN-15670_WOP; BRENDA BS419706
27. 5-(methylsulfanyl)-D-ribulose 1-phosphate = 5-(methylsulfanyl)-2,3-dioxopentyl phosphate + H2O
   enzyme: methylthioribulose 1-phosphate dehydratase (EC 4.2.1.109) [Homo sapiens APIP; Mus musculus Apip; Saccharomyces cerevisiae S288C MDE1; Arabidopsis thaliana At5g53850; Bacillus subtilis subsp. subtilis str. 168 mtnB]
   note: natural substrates
   ids: KEGG R07392; MetaCyc R145-RXN; BRENDA BR48756
28. an acyl-[acyl-carrier protein] + S-adenosyl-L-methionine = an [acyl-carrier protein] + S-methyl-5'-thioadenosine + an N-acyl-L-homoserine lactone
   enzyme: acyl-homoserine-lactone synthase (EC 2.3.1.184)
   note: natural substrates, generic, protein
   ids: KEGG R08940; MetaCyc 2.3.1.184-RXN; BRENDA BR48844
29. (2S)-3-sulfolactate + NAD+ = 3-sulfopyruvate + NADH + H+
   enzyme: D-2-hydroxyacid dehydrogenase (NADP+) (EC 1.1.1.272); (S)-sulfolactate dehydrogenase (EC 1.1.1.310); L-2-hydroxycarboxylate dehydrogenase (NAD+) (EC 1.1.1.337); L-2-hydroxycarboxylate dehydrogenase [NAD(P)+] (EC 1.1.1.375)
   note: see R05694(NADPH); natural substrates
   ids: KEGG R05693; MetaCyc RXN-11689; SABIO-RK 5289; BRENDA BR49409
30. O-acetyl-L-serine + thiosulfate = S-sulfo-L-cysteine + acetate
   enzyme: S-sulfo-L-cysteine synthase (O-acetyl-L-serine-dependent) (EC 2.5.1.144) [Arabidopsis thaliana CS26]; cysteine synthase (EC 2.5.1.47) [Saccharomyces cerevisiae S288C MET17, MCY1, HSU1; Escherichia coli K-12 cysK, cysM; Arabidopsis thaliana DES1, CYSC1, CYSD1, CYSD2, OASA1, OASC, OASB; Bacillus subtilis subsp. subtilis str. 168 cysK, ytkP]
   note: natural substrates
   ids: KEGG R03132; MetaCyc SULFOCYS-RXN; SABIO-RK 2967; BRENDA BR52416
31. O-Acetyl-L-homoserine + Thiosulfate + Thioredoxin + H+ <=> L-Homocysteine + Sulfite + Thioredoxin disulfide + Acetate
   enzyme: no enzyme assigned
   note: multi-step reaction (similar to R01287); natural substrates, multi-step reaction
   ids: KEGG R02026
32. O-succinyl-L-homoserine + H2S = L-homocysteine + succinate
   enzyme:  (EC 2.5.1); cystathionine gamma-synthase (EC 2.5.1.48) [Saccharomyces cerevisiae S288C STR2, YML082W; Escherichia coli K-12 metB]; O-acetylhomoserine aminocarboxypropyltransferase (EC 2.5.1.49) [Saccharomyces cerevisiae S288C MET17, HSU1]
   note: natural substrates
   ids: KEGG R01288; MetaCyc RXN-9384; BRENDA BS354328
33. O-acetyl-L-homoserine + H2S = L-homocysteine + acetic acid
   enzyme: O-acetylhomoserine aminocarboxypropyltransferase (EC 2.5.1.49) [Saccharomyces cerevisiae S288C MET17, HSU1]
   note: natural substrates
   ids: KEGG R01287; MetaCyc ACETYLHOMOSER-CYS-RXN; BRENDA BS354674
34. 2 glutathione + homocystine = glutathione disulfide + 2 homocysteine
   enzyme: glutathione-homocystine transhydrogenase (EC 1.8.4.1)
   note: natural substrates
   ids: KEGG R01110,R01292; MetaCyc 1.8.4.1-RXN; BRENDA BR37027
35. 5-methyltetrahydrofolate + L-homocysteine = tetrahydrofolate + L-methionine
   enzyme: methionine synthase (EC 2.1.1.13) [Homo sapiens MTR; Mus musculus Mtr; Escherichia coli K-12 metH]; 5-methyltetrahydropteroyltriglutamate-homocysteine S-methyltransferase (EC 2.1.1.14) [Saccharomyces cerevisiae S288C MET6; Escherichia coli K-12 metE; Arabidopsis thaliana MS1, MS2, MS3; Bacillus subtilis subsp. subtilis str. 168 metE]
   note: natural substrates
   ids: KEGG R00946; MetaCyc HOMOCYSMETB12-RXN; SABIO-RK 1260; BRENDA BR40552
36. L-Cysteinesulfinate = L-Ala + SO2
   enzyme: aspartate 4-decarboxylase (EC 4.1.1.12); cystathionine gamma-lyase (EC 4.4.1.1) [Homo sapiens CTH; Mus musculus Cth; Saccharomyces cerevisiae S288C CYS3; Arabidopsis thaliana DES1; Bacillus subtilis subsp. subtilis str. 168 mccB]
   note: natural substrates
   ids: KEGG R00863; SABIO-RK 1198; BRENDA BS1310
37. S-Adenosyl-L-methionine + DNA cytosine <=> S-Adenosyl-L-homocysteine + DNA 5-methylcytosine
   enzyme: DNA (cytosine-5-)-methyltransferase (EC 2.1.1.37) [Homo sapiens DNMT3A, DNMT3B, DNMT1; Mus musculus Dnmt3a, Dnmt3b, Dnmt3c, Dnmt1; Escherichia coli K-12 dcm; Arabidopsis thaliana CMT1, CMT2, CMT3, DMT1, MET2, MET3, MET4, DRM1, DRM2; Bacillus subtilis subsp. subtilis str. 168 mtbP, ydiO, ydiP]
   note: natural substrates
   ids: KEGG R04858; MetaCyc DNA-CYTOSINE-5--METHYLTRANSFERASE-RXN; SABIO-RK 2854
38. Aminoacyl-L-methionine + H2O <=> L-Methionine
   enzyme: Met-Xaa dipeptidase (EC 3.4.13.12)
   note: erroneous, to be deleted; natural substrates, generic
   ids: KEGG R00657
39. L-Cystine + Sulfate <=> S-Sulfo-L-cysteine + L-Cysteine
   enzyme: glutathione-CoA-glutathione transhydrogenase (EC 1.8.4.3)
   note: incomplete reaction; natural substrates
   ids: KEGG R02409
40. S-Glutathionyl-L-cysteine + Sulfate <=> S-Sulfo-L-cysteine + Glutathione
   enzyme: glutathione-CoA-glutathione transhydrogenase (EC 1.8.4.3)
   note: incomplete reaction; natural substrates
   ids: KEGG R04860
41. 3-Sulfino-L-alanine + NAD+ + H2O <=> 3-Sulfinylpyruvate + Ammonia + NADH + H+
   enzyme:  (EC 1.4.1)
   note: cysteine sulfinic acid deaminase; natural substrates
   ids: KEGG R02618
42. 3-Mercaptolactate + NAD+ <=> Mercaptopyruvate + NADH + H+
   enzyme: L-lactate dehydrogenase (EC 1.1.1.27) [Homo sapiens LDHAL6A, LDHAL6B, LDHA, LDHB, LDHC; Mus musculus Ldha, Ldhb, Ldhc; Bacillus subtilis subsp. subtilis str. 168 ldh]
   note: natural substrates
   ids: KEGG R03104
43. Dehydroalanine + 3'-Phosphoadenylyl sulfate <=> L-Cysteate + Adenosine 3',5'-bisphosphate
   enzyme: no enzyme assigned
   note: incomplete reaction (unidentified donor)   following after R00590; natural substrates
   ids: KEGG R08699
44. L-aspartate 4-semialdehyde + phosphate + NADP+ = L-4-aspartyl phosphate + NADPH + H+
   enzyme: aspartate-semialdehyde dehydrogenase (EC 1.2.1.11) [Saccharomyces cerevisiae S288C HOM2; Escherichia coli K-12 asd; Bacillus subtilis subsp. subtilis str. 168 asd]
   note: natural substrates
   ids: KEGG R02291; MetaCyc ASPARTATE-SEMIALDEHYDE-DEHYDROGENASE-RXN; SABIO-RK 2255; BRENDA BR36772
45. O-acetyl-L-homoserine + methanethiol = L-methionine + acetate
   enzyme: cystathionine gamma-synthase (EC 2.5.1.48) [Saccharomyces cerevisiae S288C STR2, YML082W; Escherichia coli K-12 metB]; O-acetylhomoserine aminocarboxypropyltransferase (EC 2.5.1.49) [Saccharomyces cerevisiae S288C MET17, HSU1]
   note: natural substrates
   ids: KEGG R00651; MetaCyc O-ACETYLHOMOSERINE-THIOL-LYASE-RXN; BRENDA BR47497